DNMT3L: pathway-derived functional interactions
Reactome functional interaction network. Organism: Homo sapiens.

DNMT3L acts on [catalysis, same complex, shared input] H3-3A, H3C1, H3C15, H4C1.
DNMT3L is functionally linked, without direction, to [same complex, shared input] ACTB, ACTL6A, ARID1A, ARID1B, BCL7A, BCL7B, BCL7C, C19ORF84, CHD3, CHD4, DNMT3A, DPF1, DPF2, DPF3, HDAC1, HDAC2, MBD3, MTA1, MTA2, MTA3, PIWIL4, RBBP4, RBBP7, SMARCA2, SMARCA4, SMARCB1, SMARCC1, SMARCC2, SMARCD1, SMARCD2, SMARCD3, SMARCE1, SPOCD1, SS18, SS18L1.
DNMT3L is functionally linked, without direction, to [same complex] DNMT3B.